SEED subsystem: ZZ rdo scratch

Functional roles, each with the reactions it catalyses.

Phosphoribosylformimino-5-aminoimidazole carboxamide ribotide isomerase (EC 5.3.1.16)
  rxn03175: phosphoribosylformiminoaicar-phosphate <=> phosphoribulosylformimino-AICAR-phosphate

Class: Experimental Subsystems